Increase, DNA damage leads to Upregulation, growth arrest and DNA-damage-inducible beta a
Key event relationship 3582, AOP-Wiki
Upstream event: Increase, DNA damage
Downstream event: Upregulation, growth arrest and DNA-damage-inducible beta a

Part of:
- DBDPE-induced DNA damage increase in liver leading to Non-alcoholic fatty liver disease via liver steatosis and inhibition of regeneration (AOP 591)